MNXR115691: alkylglycerone-phosphate synthase

Reaction: a 1-long-chain acyl-glycerone 3-phosphate + a long-chain fatty alcohol = a long-chain fatty acid + a 1-alkyl-glycerone 3-phosphate
Not balanced or not checked.
Compounds:
- a 1-long-chain acyl-glycerone 3-phosphate (MNXM164687; metacycM:CPD-415), C16H28O7P*, charge -2, SMILES [*]CCCCCCCCCCCCC(=O)OCC(=O)COP(=O)([O-])[O-]
- a long-chain fatty alcohol (MNXM731259; metacycM:Long-chain-alcohols), C13H27O*, charge 0, SMILES [*]CCCCCCCCCCCCCO
- a long-chain fatty acid (MNXM726854; metacycM:Long-Chain-Fatty-Acids), C13H24O2*, charge -1, SMILES [*]CCCCCCCCCCCCC(=O)[O-]
- a 1-alkyl-glycerone 3-phosphate (MNXM741069; metacycM:1-ALKYL-GLYCERONE-3-PHOSPHATE), C4H6O6P*, charge -2, SMILES [*]COCC(=O)COP(=O)([O-])[O-]
EC numbers: 2.5.1.26 (alkylglycerone-phosphate synthase)

The same reaction in each source database:
- MetaCyc ALKYLGLYCERONE-PHOSPHATE-SYNTHASE-RXN: a 1-long-chain acyl-glycerone 3-phosphate + a long-chain fatty alcohol => a 1-alkyl-glycerone 3-phosphate + a long-chain fatty acid + H+
- ModelSEED rxn47814: CPD-415 + Long-chain-alcohols = H+ + 1-alkyl-glycerone 3-phosphate + Long-Chain-Fatty-Acids
